Potential targets for immune modulation during chronic progression of implant-related bone infections
Chronic Implant-Related Bone Infections—Can Immune Modulation be a Therapeutic Strategy?. Elisabeth Seebach, et al. Front Immunol. 2019;10:1724. PMC6664079, F3

Potential targets for immune modulation during chronic progression of implant-related bone infections. Biofilm formation skews the immune response toward an anti-inflammatory, immune inhibitory and tolerant environment that is associated with high numbers of MDSCs, M2 macrophages, and an ineffective T cell response. Immune modulation by therapeutic intervention offers the possibility to generate a more effective immune response that supports bacterial killing and the reduction of biofilm burden. An early inhibition of MDSC activity and the induction of a more pro-inflammatory (M1) Mϕ response are potential targets to strengthen innate defense mechanisms. Re-stimulation of T cell effector functions by targeting immune checkpoint molecules can overcome T cell dysfunction caused by chronic disease progression and might prevent re-infection after revision surgery. Targeting TIGIT as well as using DC-based vaccination strategies may provide the opportunity to direct T cell polarization toward Th1 or Th2 -dominated responses. When boosting the immune system, its impact on inflammatory tissue destruction has to be considered as a balance between anti-bacterial activity and cytotoxicity is required. CTLA-4 and the TIM-3/galectin-9 pathway are important immune regulators that can also be used as checkpoints to control osteoclast numbers as a means to reduce bone resorption. MDSCs, myeloid-derived suppressor cells; Mϕ, macrophage; DC, dendritic cell; OCs, osteoclasts; ICI, immune checkpoint inhibitor; CTLA-4, cytotoxic T-lymphocyte-associated protein-4; PD-1/PD-L1, programmed cell death protein-1/PD ligand-1; LAG-3, lymphocyte activation gene-3; TIM-3, T cell immunoglobulin and mucin-domain containing protein-3; TIGIT, T cell immunoglobulin and ITIM domain.

Candidate Homo sapiens genes, from OCR of the figure and alias matching: CTLA4, TIGIT, LAG3
